Pathway figure: Revisiting a ‘simple’ fungal metabolic pathway reveals redundancy, complexity and diversity
Paper: Revisiting a ‘simple’ fungal metabolic pathway reveals redundancy, complexity and diversity. Tania Chroumpi, et al. Microb Biotechnol. 2021 Nov;14(6):2525-2537. PMC8601170, F1

Caption: The links between the sugar catabolic pathways of A. niger and in more detail the pentose catabolic pathway (PCP). LarA = l‐arabinose reductase, LadA = l‐arabitol dehydrogenase, LxrA and LxrB = l‐xylulose reductases, SdhA = sorbitol dehydrogenase, XyrA and XyrB = d‐xylose reductases, XdhA = xylitol dehydrogenase, XkiA = d‐xylulose kinase. Enzymes identified in this work to be involved in each step of the pathway are indicated in magenta.
